Organism: Corynebacterium glutamicum (strain R)

Member: Pyridoxal 5'-phosphate synthase subunit PdxT, gene pdxT (cgR_0898), UniProt A4QCC4, EC 4.3.3.6, 3.5.1.2
  aldehydo-D-ribose 5-phosphate + D-glyceraldehyde 3-phosphate + L-glutamine = pyridoxal 5'-phosphate + L-glutamate + phosphate + 3 H2O + H(+) [RHEA:31507]
  L-glutamine + H2O = L-glutamate + NH4(+) [RHEA:15889]
  Evidence for the pathway: by sequence model

Pathway: pyridoxal 5'-phosphate biosynthesis (cofactor biosynthesis) in Corynebacterium glutamicum (strain R).
